GABARAPL2: innate immunity interactions
Curated in InnateDB. Organism: Homo sapiens.

APP interacts with GABARAPL2 (physical association). protein array, PMID 21832049
ATG7 interacts with GABARAPL2 (physical association). anti tag coimmunoprecipitation, fibroblast, kidney, PMID 11096062; affinity chromatography technology, PMID 20562859; affinity chromatography technology, PMID 11096062
Cleavage reaction involving GABARAPL2 and ATG4A (cleavage reaction; ATG4A as enzyme, GABARAPL2 as enzyme target). protease assay, PMID 17347651
Cleavage reaction involving GABARAPL2 and ATG4B (cleavage reaction; ATG4B as enzyme, GABARAPL2 as enzyme target). protease assay, PMID 19549685
Cleavage reaction involving GABARAPL2 and ATG4B (protein cleavage; ATG4B as enzyme, GABARAPL2 as enzyme target). protease assay, epithelial cell, embryonic kidney cell line, PMID 15187094
GABARAPL2 interacts with NBR1 (physical association). two hybrid, PMID 19250911; pull down, epithelial cell, embryonic kidney cell line, PMID 19250911; affinity chromatography technology, PMID 20562859; pull down, epithelial cell, embryonic kidney cell line, PMID 23022382; affinity chromatography technology, PMID 19250911
GABARAPL2 interacts with Nbr1 (physical association). anti tag coimmunoprecipitation, fibroblast, embryonic fibroblast cell line, PMID 19250911
GABARAPL2 interacts with SQSTM1 (physical association). two hybrid, PMID 19250911; pull down, epithelial cell, embryonic kidney cell line, PMID 19250911; affinity chromatography technology, PMID 20562859; pull down, epithelial cell, embryonic kidney cell line, PMID 23022382; affinity chromatography technology, PMID 19250911; affinity chromatography technology, PMID 21460636; two hybrid, PMID 21900206; affinity chromatography technology, PMID 24582747; tandem affinity purification, PMID 24089205
GABARAPL2 interacts with TP53INP2 (physical association). anti tag coimmunoprecipitation, epithelial cell, embryonic kidney cell line, PMID 19056683; two hybrid, PMID 19056683; bioluminescence resonance energy transfer, epithelial cell, cervical cancer cell line, PMID 19056683; two hybrid, PMID 20010805
GABARAPL2 physically interacts with SQSTM1 (physical interaction). anti tag coimmunoprecipitation, epithelial cell, cervical cancer cell line, PMID 17580304; gst pull down, PMID 17580304; two hybrid, PMID 16189514; two hybrid, PMID 21900206; two hybrid, PMID 19250911
Sqstm1 interacts with GABARAPL2 (physical association). anti tag coimmunoprecipitation, fibroblast, embryonic fibroblast cell line, PMID 19250911